Extravasation steps in breast cancer brain metastasis
Insights into the Molecular Mechanisms Mediating Extravasation in Brain Metastasis of Breast Cancer, Melanoma, and Lung Cancer. Rama Alsabbagh, et al. Cancers (Basel). 2023 Apr;15(8). PMC10137309, F1

Schematic representation of extravasation steps in breast cancer brain metastasis. (A) Rolling and firm adhesion: Rolling and firm adhesion are the first two steps occurring during extravasation, in which ligands expressed on breast cancer cells interact with respective molecules expressed on BECs. During rolling, breast cancer cells express ligands, including PSGL-1, CD24, sLex, and MUC1 that interact with endothelial E-selectin. During adhesion, additional ligands expressed on breast cancer cells, including CD44, MUC1, LFA-1 (Integrin αLβ2), VLA-4 (Integrin α4β1), ALCAM, and Integrin β4, interact with adhesion molecules expressed on the BEC, including VCAM-1 and ICAM-1 to allow the firm adhesion of breast cancer cells on the BEC [28,29]. Mechanistically, through the inflammation and upregulation of PI3K/AKT, Rac signaling pathways have been shown to induce expression of adhesion molecules and promote the adhesion of breast cancer cells on the BE [74]. (B) Trans-endothelial migration: Enhanced permeability of BBB in breast cancer BM is mediated by upregulation of inflammatory mediators, including the COX2 and MMPs, leading to the disruption of inter-endothelial junctions, including (ZO-1 and claudin-5) [43]. Upregulation of CXCR4/SDF1 signaling pathway induces vascular permeability and TEM through activating PI3K/AKT and calcium signaling [73]. Upregulation of VEGF increases the permeability of BBB through redistributing actin fiber and disrupting VE-cadherin, thus promoting TEM. Cathepsin-S induces proteolytic cleavage of JAM-B, ADAM8 upregulates MMP9, and EndMT decreases VE-cadherin levels. Other mediators of breast cancer cells TEM include VEGF, MMP1, ST6GALNAC5, COX2, HB-EGF, GBP1, Sema4D, HER2, HPSE, CXCR4/SDF1, PI3K/AKT, Sdcs-1, and Cx43. Pericytes exert a chemoattractant effect on breast cancer cells to promote TEM [38]. Photo created with BioRender.com.

Text mining of the figure suggests these Homo sapiens genes: CD44, MUC1, CD24, CXCR4, ALCAM, MMP1, ST6GALNAC5, HPSE, MMP9, ADAM8, MFSD2A, HBEGF, MT-CO2, GBP1, SEMA4D
